Organism: Rattus norvegicus
Source: PhosphoSitePlus regulatory sites

Modified sites with a known effect (1):
- S377 phosphorylation: SALSVRIsNV_____ | function: molecular association, regulation; intracellular localization | protein binding: MAGI1 (disrupted) | PMID 18303016

Protein: Kcnj10 (potassium inwardly-rectifying channel, subfamily J, member 10)
Protein type: Channel, ligand-gated; Channel, potassium; Membrane protein, integral; Membrane protein, multi-pass
UniProt: P49655
